Organism: Lactobacillus sakei subsp. sakei 23K
Source: RegPrecise 3
Regulator type: Transcription factor
Regulation mode: repressor
Size: 2 genes in 1 operons
Method: comparative genomics reconstruction; positions are relative to the first gene's start codon

Regulated operons:
Operon grtP-garK
  Site: GATTGTGTTATATAACAAAA at -38 (score 4.9)
  grtP (LSA0711): D-glycerate transporter, GntP family
  garK (LSA0712): Glycerate kinase (EC 2.7.1.31)

Regulon: SdaR regulon
Biological process: Glycerate utilization
Effector: D-glycerate
Regulator family: SdaR
Regulator locus tag: LSA0710
Regulog: SdaR - Lactobacillaceae
